Triacylglycerol (16:0/18:1(11Z)/18:1(9Z)) (cpd30566) in ModelSEED biochemistry

Formed in:
- Oleoyl-CoA + 1,2-Diacyl-sn-glycerol (1-hexadecanoyl,2-(11Z)-octadecenoyl, 16:0/18:1(11Z)) <=> CoA + Triacylglycerol (16:0/18:1(11Z)/18:1(9Z)) (rxn34802)
- 1-Hexadecanoyl-2-(9Z-octadecenoyl)-sn-glycero-3-phosphate + 1,2-Diacyl-sn-glycerol (1-hexadecanoyl,2-(11Z)-octadecenoyl, 16:0/18:1(11Z)) <=> 1-hexadecanoyl-sn-glycerol 3-phosphate + Triacylglycerol (16:0/18:1(11Z)/18:1(9Z)) (rxn35026)
- 1,2-Diacyl-sn-glycerol (1-hexadecanoyl,2-(11Z)-octadecenoyl, 16:0/18:1(11Z)) + 1-octadecanoyl,2-(9Z)-octadecenoyl-sn-glycerol 3-phosphate <=> 1-octadecanoyl-sn-glycerol 3-phosphate + Triacylglycerol (16:0/18:1(11Z)/18:1(9Z)) (rxn35027)
- 1,2-Diacyl-sn-glycerol (1-hexadecanoyl,2-(11Z)-octadecenoyl, 16:0/18:1(11Z)) + 1-(11Z)-octadecenoyl,2-(9Z)-octadecenoyl-sn-glycerol 3-phosphate <=> 1-octadec-11-enoyl-sn-glycerol 3-phosphate + Triacylglycerol (16:0/18:1(11Z)/18:1(9Z)) (rxn35028)
- 1,2-Diacyl-sn-glycerol (1-hexadecanoyl,2-(11Z)-octadecenoyl, 16:0/18:1(11Z)) + 1,2-di-(9Z)-octadecenoyl-sn-glycerol 3-phosphate <=> 1-octadec-9-enoyl-sn-glycerol 3-phosphate + Triacylglycerol (16:0/18:1(11Z)/18:1(9Z)) (rxn35029)
Consumed in:
- H2O + Triacylglycerol (16:0/18:1(11Z)/18:1(9Z)) <=> H+ + 1,2-Diacyl-sn-glycerol (1-hexadecanoyl,2-(11Z)-octadecenoyl, 16:0/18:1(11Z)) + octadecenoate (18:1(9Z)) (rxn35096)